Reaction: Naringenin <=> Hesperetin
KEGG reaction R08026

## Equation
Naringenin <=> Hesperetin

## Compounds
* Naringenin (C00509, C15H12O5)
* Hesperetin (C01709, C16H14O6)

## Substrate-product pairs
* Naringenin / Hesperetin (RC01836)

## Pathways
* Flavonoid biosynthesis (map00941)

## Comment
* multi-step reaction
